MNXR158728: Acyl Coenzyme A:Cholesterol O-Acyltransferase

Reaction: 10Z-heptadecenoyl-CoA + cholesterol = CoA + Cholest-5-En-3B-Yl (9Z-Heptadecenoate)
Mass and charge balanced.
Compounds:
- 10Z-heptadecenoyl-CoA (MNXM1104006; chebi:180814), C38H62N7O17P3S, charge -4, SMILES CCCCCC/C=C\CCCCCCCCC(=O)SCCNC(=O)CCNC(=O)[C@H](O)C(C)(C)COP(=O)([O-])OP(=O)([O-])OC[C@H]1O[C@@H](N2C=NC3=C2N=CN=C3N)[C@H](O)[C@@H]1OP(=O)([O-])[O-]
- cholesterol (MNXM726122; chebi:16113), C27H46O, charge 0, SMILES CC(C)CCC[C@@H](C)[C@H]1CC[C@H]2[C@@H]3CC=C4C[C@@H](O)CC[C@]4(C)[C@H]3CC[C@]12C
- CoA (MNXM727276; chebi:57287), C21H32N7O16P3S, charge -4, SMILES CC(C)(COP(=O)([O-])OP(=O)([O-])OC[C@H]1O[C@@H](N2C=NC3=C2N=CN=C3N)[C@H](O)[C@@H]1OP(=O)([O-])[O-])[C@@H](O)C(=O)NCCC(=O)NCCS
- Cholest-5-En-3B-Yl (9Z-Heptadecenoate) (MNXM744568; biggM:M01454), C44H76O2, charge 0, SMILES CCCCCCC/C=C\CCCCCCCC(=O)O[C@H]1CC[C@@]2(C)C(=CCC3C4CCC([C@H](C)CCCC(C)C)[C@@]4(C)CCC32)C1

The same reaction in each source database:
- BiGG HMR_3636 (Acyl Coenzyme A:Cholesterol O-Acyltransferase): Coenzyme A + Cholest-5-En-3B-Yl (9Z-Heptadecenoate) = Chsterol c + 10Z-Heptadecenoyl Coenzyme A
